# WNT7A (Wnt family member 7A)

Organism: Homo sapiens
Source: OmniPath curated transcription factor targets

Targets, with the resources that list them (2):
- MMP1 (matrix metallopeptidase 1): SIGNOR; PMID 29549123
- MMP10 (matrix metallopeptidase 10): SIGNOR; PMID 29549123
